A drug

Properties:
  Formula: CO3. 2Na
  Exact mass: 105.9643
  Mol weight: 105.99

Efficacy:
  Pharmaceutic aid (alkalizing)

Name of this drug: Dried sodium carbonate (JP19)
KEGG drug D05283
Also called: Sodium carbonate (NF); Sodium carbonate, dried

Classification:
  Risk category of Japanese OTC drugs > Third-class OTC drugs > Inorganic and organic chemicals > Sodium carbonate
  Drugs listed in the Japanese Pharmacopoeia > Chemicals

Comment:
  Component of Urologic G in plastic container (TN)
  Product (mixture): D04113<JP>

Cross-references:
  CAS: 497-19-8
  PubChem: 47206989
  LigandBox: D05283
  J-GLOBAL: J405G
